Pathway: tetrahydrofolate interconversion
Organism: Rattus norvegicus (Rat)

Class: One-carbon metabolism

Member: C-1-tetrahydrofolate synthase, cytoplasmic, gene Mthfd1, UniProt P27653, EC 1.5.1.5, 3.5.4.9, 6.3.4.3
  (6R)-5,10-methylene-5,6,7,8-tetrahydrofolate + NADP(+) = (6R)-5,10-methenyltetrahydrofolate + NADPH [RHEA:22812]
  (6R)-5,10-methenyltetrahydrofolate + H2O = (6R)-10-formyltetrahydrofolate + H(+) [RHEA:23700]
  (6S)-5,6,7,8-tetrahydrofolate + formate + ATP = (6R)-10-formyltetrahydrofolate + ADP + phosphate [RHEA:20221]
  Location: Cytoplasm
  Function: Trifunctional enzyme that catalyzes the interconversion of three forms of one-carbon-substituted tetrahydrofolate: (6R)-5,10-methylene-5,6,7,8-tetrahydrofolate, 5,10-methenyltetrahydrofolate and (6S)-10-formyltetrahydrofolate. These derivatives of tetrahydrofolate are differentially required in nucleotide and amino acid biosynthesis, (6S)-10-formyltetrahydrofolate being required for purine biosynthesis while (6R)-5,10-methylene-5,6,7,8-tetrahydrofolate is used for serine and methionine biosynthesis for instance.
  Evidence for the pathway: by similarity
Member: Bifunctional methylenetetrahydrofolate dehydrogenase/cyclohydrolase 2, mitochondrial, gene Mthfd2l, UniProt D3ZUA0, EC 1.5.1.15, 1.5.1.5, 3.5.4.9
  (6R)-5,10-methylene-5,6,7,8-tetrahydrofolate + NADP(+) = (6R)-5,10-methenyltetrahydrofolate + NADPH [RHEA:22812] PMID:21163947, PMID:24733394
  (6R)-5,10-methylene-5,6,7,8-tetrahydrofolate + NAD(+) = (6R)-5,10-methenyltetrahydrofolate + NADH [RHEA:22892] PMID:24733394
  (6R)-5,10-methenyltetrahydrofolate + H2O = (6R)-10-formyltetrahydrofolate + H(+) [RHEA:23700] PMID:24733394
  Cofactors: Mg(2+)
  Location: Mitochondrion inner membrane; Peripheral membrane protein; Matrix side
  Function: [Isoform 1]: Bifunctional mitochondrial folate-interconverting enzyme that has both NAD/NADP-dependent methylenetetrahydrofolate dehydrogenase and methenyltetrahydrofolate cyclohydrolase activities.
  Function: [Isoform 2]: Has no NAD/NADP-dependent methylenetetrahydrofolate dehydrogenase activity.
  Evidence for the pathway: experimental (PMID:24733394)
